Organism: not recorded

## Reactions catalysed
4-Hydroxy-6-methylpretetramide + NADPH + Oxygen + Hydrogen Ion <=> 4-Keto-anhydrotetracycline + NADP + Water

Enzyme or complex:  FAD-binding monooxygenase (FAD-binding monooxygenase, B6264_18485, UniProt A0A1E7MYM3)